MNXR177086: RXN-8122.c

Reaction: 4-[N-gamma-L-glutamyl-gamma-L-glutamyl-)-p-(beta-aminoethyl)phenoxy-methyl]-2-(aminomethyl)furan + H2O = (4-{4-[2-(gamma-L-glutamylamino)ethyl]phenoxymethyl}furan-2-yl)methanamine + L-glutamate
Mass and charge balanced.
Compounds:
- 4-[N-gamma-L-glutamyl-gamma-L-glutamyl-)-p-(beta-aminoethyl)phenoxy-methyl]-2-(aminomethyl)furan (MNXM486403; seedM:cpd24821), C24H32N4O8, charge 0, SMILES [NH3+]CC1=CC(COC2=CC=C(CCNC(=O)CC[C@H](NC(=O)CC[C@H]([NH3+])C(=O)[O-])C(=O)[O-])C=C2)=CO1
- H2O (WATER; mnx:WATER), H2O, charge 0, SMILES [H]O[H]
- (4-{4-[2-(gamma-L-glutamylamino)ethyl]phenoxymethyl}furan-2-yl)methanamine (MNXM726027; chebi:88055), C19H26N3O5, charge 1, SMILES [NH3+]CC1=CC(COC2=CC=C(CCNC(=O)CC[C@H]([NH3+])C(=O)[O-])C=C2)=CO1
- L-glutamate (MNXM741173; chebi:29985), C5H8NO4, charge -1, SMILES [NH3+][C@@H](CCC(=O)[O-])C(=O)[O-]

The same reaction in each source database:
- ModelSEED rxn24633 (RXN-8122.c): L-Glutamate + 4-[N-gamma-L-glutamyl-)-p-(beta-aminoethyl)phenoxy-methyl]-2-(aminomethyl)furan = H2O + 4-[N-gamma-L-glutamyl-gamma-L-glutamyl-)-p-(beta-aminoethyl)phenoxy-methyl]-2-(aminomethyl)furan
